Kaempferitrin Attenuates Lipopolysaccharide‐Induced Cardiac Dysfunction Through Suppression of the NF‐KB/NLRP3 Signaling Pathway
Kaempferitrin Attenuates Lipopolysaccharide‐Induced Cardiac Dysfunction Through Suppression of the NF‐κB/NLRP3 Signaling Pathway. Hongyu Kuang, et al. Immun Inflamm Dis. 2026 Jan;14(1). PMC12835615, F6

The graphic abstract shows that Kae could alleviate myocardial damage associated with sepsis via the NF‐κB/NLRP3/pyroptosis pathway

Automatic matches of the figure's words to Homo sapiens gene names (unchecked): IRF6, LY96, TLR4, IL1A, IL1B, IL18, NFKBIA, RELA, SYT1, GORASP1, WNK1, NLRP3
